Trp1 (D.mel) Annoton
GO-CAM causal activity model. Organism: Drosophila melanogaster.
Gene products: Trp1

Activities:
1. transmembrane protein transporter activity, enabled by Trp1 [genetic interaction: PMID 7957091]
   occurs in: endoplasmic reticulum membrane [PMID 7957091]
   part of: post-translational protein targeting to membrane, translocation [PMID 7957091]